alachlor (Homo sapiens): relations recorded in Comparative Toxicogenomics Database

alachlor is used to produce N-(2,6-diethylphenyl)-2-chloroacetamide.